Curated chemical-gene interactions, Comparative Toxicogenomics Database
Organism: Gallus gallus

Effects on cell and tissue processes:
- (3R)-((2,3-dihydro-5-methyl-3-((4-morpholinyl)methyl)pyrrolo-(1,2,3-de)-1,4-benzoxazin-6-yl)(1-naphthalenyl))methanone inhibits the reaction [the compound affects cellular calcium ion homeostasis], in Embryo, Nonmammalian, Retina, Cells, Cultured (PMID 30838518)
- the compound affects cellular calcium ion homeostasis, in Embryo, Nonmammalian, Retina, Cells, Cultured (PMID 30838518)
- the compound results in increased skeletal muscle contraction, in Back, Muscle, Skeletal (PMID 23545348)

Compound: Potassium Chloride (MeSH D011189)
